Organism: Staphylococcus haemolyticus (strain JCSC1435)

Sub-pathway: (R)-pantoate from 3-methyl-2-oxobutanoate
Step 1 of 2: 3-methyl-2-oxobutanoate hydroxymethyltransferase, gene panB (SH0181), UniProt Q4LA35, EC 2.1.2.11
  (6R)-5,10-methylene-5,6,7,8-tetrahydrofolate + 3-methyl-2-oxobutanoate + H2O = 2-dehydropantoate + (6S)-5,6,7,8-tetrahydrofolate [RHEA:11824]
  Cofactors: Mg(2+)
  Location: Cytoplasm
  Function: Catalyzes the reversible reaction in which hydroxymethyl group from 5,10-methylenetetrahydrofolate is transferred onto alpha-ketoisovalerate to form ketopantoate.
  Evidence for the pathway: by sequence model

Sub-pathway: beta-alanine from L-aspartate
Step 1 of 1: Aspartate 1-decarboxylase, gene panD (SH0183), UniProt Q4LA33, EC 4.1.1.11
  L-aspartate + H(+) = beta-alanine + CO2 [RHEA:19497]
  Cofactors: pyruvate
  Location: Cytoplasm
  Function: Catalyzes the pyruvoyl-dependent decarboxylation of aspartate to produce beta-alanine.
  Evidence for the pathway: by sequence model

Sub-pathway: (R)-pantothenate from (R)-pantoate and beta-alanine
Step 1 of 1: Pantothenate synthetase, gene panC (SH0182), UniProt Q4LA34, EC 6.3.2.1
  (R)-pantoate + beta-alanine + ATP = (R)-pantothenate + AMP + diphosphate + H(+) [RHEA:10912]
  Location: Cytoplasm
  Function: Catalyzes the condensation of pantoate with beta-alanine in an ATP-dependent reaction via a pantoyl-adenylate intermediate.
  Evidence for the pathway: by sequence model

Pathway: (R)-pantothenate biosynthesis (cofactor biosynthesis) in Staphylococcus haemolyticus (strain JCSC1435).
